Causal activity model. Organism: Xenopus laevis.

1. activity of ctdspl.S [PMID 26013826]
   is causally upstream of or within gastrulation [PMID 26013826]; neural plate development [PMID 26013826]
   ctdspl gene waiting for Xenbase specific ID.

Gene products: ctdspl.S

Model: ctdspl processes from PMID:26013826